Curated chemical-gene interactions, Comparative Toxicogenomics Database
Organism: Homo sapiens

The compound results in increased expression of mRNA:
- IL7, KITLG, TPO (PMID 15953861)

The compound results in decreased activity of protein:
- HSD11B2 (PMID 22273746)

The compound results in decreased expression of mRNA:
- IL6 (PMID 15953861)

The compound results in increased expression of protein:
- KITLG (PMID 15953861)

Interactions in context:
- the compound binds to and results in decreased activity of AR protein (PMID 25752796)
- the compound binds to and results in increased activity of AR protein (PMID 25752796)
- the compound binds to and results in increased activity of ESR1 protein (PMID 25752796)
- the compound inhibits the reaction [HSD11B2 protein results in decreased activity of Glucocorticoids] (PMID 22273746)
- the compound binds to and results in decreased activity of PGR protein (PMID 25752796)
- the compound inhibits the reaction [SLC22A2 protein results in increased uptake of 4-(4-dimethylaminostyryl)-1-methylpyridinium] (PMID 21599003)

Compound: Oxymetholone (MeSH D010110)
